Casamino acids (cpd30698) in ModelSEED biochemistry

Formed in:
- Casamino acids [inside] <=> Casamino acids [outside] (rxn39207)